Pathway figure: Ras isoform-specific expression, chromatin accessibility, and signaling
Paper: Ras isoform-specific expression, chromatin accessibility, and signaling. Ruth Nussinov, et al. Biophys Rev. 2021 Aug;13(4):489-505. PMC8355297, F3

Caption: Active, oncogenic Ras forms nanocluster at the membrane microdomain that can serve as a signaling platform. Ras nanocluster recruits Raf kinases to the membrane microdomain, promoting Raf kinase domain dimerization, activation, leading to signaling via the MAPK (Raf/MEK/ERK) phosphorylation pathway. Monomeric Raf is mainly autoinhibited in the cytosol. Ras releases the autoinhibition via the high-affinity interaction of Ras with Raf RBD. Inactive, wild-type Ras dilutes the oncogenic Ras nanoclusters. The wild type normally exists in the cell in its GDP-bound form. Its intrinsic orientation on the membrane surface occludes its effector binding site, which is buried by the membrane, abrogating effector binding and suppressing Raf’s activation. The cartoon was inspired by previous publication of MAPK suppression by Rap1 (Nussinov et al. )
